MNXR163238: reaction in the MetaNetX namespace

Reaction: UTP (MNXM1101474) + alpha-D-tagatopyranose 1-phosphate (MNXM731056) = UDP (MNXM1102128) + D-tagatofuranose 1,6-bisphosphate (MNXM1103932) + H(+) (MNXM1)
Mass and charge balanced.
Compounds:
- UTP (MNXM1101474; chebi:46398), C9H11N2O15P3, charge -4, SMILES O=C1C=CN([C@@H]2O[C@H](COP(=O)([O-])OP(=O)([O-])OP(=O)([O-])[O-])[C@@H](O)[C@H]2O)C(=O)N1
- alpha-D-tagatopyranose 1-phosphate (MNXM731056; chebi:184379), C6H11O9P, charge -2, SMILES O=P([O-])([O-])OC[C@]1(O)OC[C@@H](O)[C@H](O)[C@@H]1O
- UDP (MNXM1102128; chebi:58223), C9H11N2O12P2, charge -3, SMILES O=C1C=CN([C@@H]2O[C@H](COP(=O)([O-])OP(=O)([O-])[O-])[C@@H](O)[C@H]2O)C(=O)N1
- D-tagatofuranose 1,6-bisphosphate (MNXM1103932; chebi:58694), C6H10O12P2, charge -4, SMILES O=P([O-])([O-])OC[C@H]1OC(O)(COP(=O)([O-])[O-])[C@@H](O)[C@H]1O
- H(+) (MNXM1; mnx:PROTON), H, charge 1, SMILES [H+]

The same reaction in each source database:
- BiGG UT6PT: H+ + D-Tagatose 1,6-biphosphate + UDP C9H11N2O12P2 = D-Tagatose 6-phosphate + UTP C9H11N2O15P3
